LGR5 (leucine-rich repeat containing G protein-coupled receptor 5)
Signalling relations curated in SPIKE. Organism: Homo sapiens.

Member of: Rhodopsin-delta (family)